# The Archaeocin/Halocin H4 (HalH4) Family (TC 9.A.44)

Transporter Classification Database family. Class 9: Incompletely Characterized Transport Systems; subclass 9.A: Recognized transporters of unknown biochemical mechanism. 5 transport systems.

9.A.44.1.1  Halocin H4 precursor protein of 359 aas with one TMS. The mature HalH4 lacks the N-terminal 46 aas and has 313 aas. Causes swelling and lysis of the target cell (Besse et al. 2015).
Example: HalH4 of Haloferax mediterranei (Halobacterium mediterranei)
Substrates: molecule
Protein: halH4 (Q48236) - Halocin-H4 - Haloferax mediterranei (strain ATCC 33500 / DSM 1411 / JCM 8866 / NBRC 14739 / NCIMB 2177 / R-4) (Halobacterium mediterranei) - 1 TMS - Secreted

9.A.44.1.2  HalH4 homologue of 278 aas and 1 TMS.
Example: HalH4 homologue of Natrialba aegyptia
Substrates: molecule
Protein: M0AMR5 - Halocin H4 - Natrialba aegyptia DSM 13077

9.A.44.1.3  Uncharacterized protein of 312 aas and 1 TMS.
Example: UP of Natrialba magadii (Natronobacterium magadii)
Protein: D3SUJ2 - Uncharacterized protein - Natrialba magadii (strain ATCC 43099 / DSM 3394 / NCIMB 2190 / MS3) - 1 TMS

9.A.44.2.1  Uncharacterized protein of 316 aa
Example: UP of Methanococcoides burtonii
Protein: Q12XA9 - Uncharacterized protein - Methanococcoides burtonii (strain DSM 6242 / NBRC 107633 / OCM 468 / ACE-M)

9.A.44.2.2  Uncharacterized protein of 106 aas
Example: UP of Methanosarcina acetivorans
Protein: MA_RS02465 (Q8TTG6) - Uncharacterized protein - Methanosarcina acetivorans (strain ATCC 35395 / DSM 2834 / JCM 12185 / C2A)